Lipoyl-AMP + Lipoyl-carrier protein E2 <=> Enzyme N6-(lipoyl)lysine + AMP
KEGG reaction R12450

[Equation]
Lipoyl-AMP + Lipoyl-carrier protein E2 <=> Enzyme N6-(lipoyl)lysine + AMP

[Compounds]
  AMP (C00020, C10H14N5O7P)
  Enzyme N6-(lipoyl)lysine (C15972, C8H14NOS2R)
  Lipoyl-AMP (C16238, C18H26N5O8PS2)
  Lipoyl-carrier protein E2 (C22158, NH2R)

[Substrate-product pairs]
  AMP / Lipoyl-AMP (RC00070)

[Pathways]
  Lipoic acid metabolism (map00785)

[Orthologs]
  lipoyltransferase 1 (LIPT1, K10105): human LIPT1
